Reaction: L-lysine (MNXM1364268) = L-pipecolate (MNXM684) + NH4(+) (MNXM729302)
Mass and charge balanced.
Compounds:
- L-lysine (MNXM1364268; chebi:32551), C6H15N2O2, charge 1, SMILES [NH3+]CCCC[C@H]([NH3+])C(=O)[O-]
- L-pipecolate (MNXM684; chebi:61185), C6H11NO2, charge 0, SMILES O=C([O-])[C@@H]1CCCC[NH2+]1
- NH4(+) (MNXM729302; chebi:28938), H4N, charge 1, SMILES [H][N+]([H])([H])[H]

The same reaction in each source database:
- KEGG: L-Lysine <=> L-Pipecolate + Ammonia
- MetaCyc: L-lysine => L-pipecolate + ammonium
- Rhea: L-lysine = L-pipecolate + NH4(+)
- ModelSEED: L-Lysine = NH3 + L-Pipecolate
- ModelSEED: L-Lysine = L-Pipecolate + NH4+

Names: L-lysine ammonia-lyase (cyclizing; ammonia-forming); L-lysine ammonia-lyase (cyclizing; ammonia-forming); L-lysine cyclodeaminase
EC numbers: 4.3.1.28 (L-lysine cyclodeaminase)
Source identifiers: KEGG R10277, MetaCyc RXN-13654, Rhea 34303, ModelSEED rxn00319, ModelSEED rxn46277
MetaNetX MNXR113634
